MNXR175741: Acyl-homoserine-lactone synthase

Reaction: S-methyl-5'-thioadenosine (MNXM1101977) + ACP (MNXM740696) + HAI-1 (MNXM7409) = S-adenosyl-L-methionine (MNXM1363767) + O-(S-3R-hydroxybutanoylpantetheine-4'-phosphoryl)-L-serine residue (MNXM728725)
Not balanced or not checked.
Compounds:
- S-methyl-5'-thioadenosine (MNXM1101977; chebi:17509), C11H15N5O3S, charge 0, SMILES CSC[C@H]1O[C@@H](N2C=NC3=C2N=CN=C3N)[C@H](O)[C@@H]1O
- ACP (MNXM740696; seedM:cpd11493)
- HAI-1 (MNXM7409; metacycM:CPD-10781), C8H13NO4, charge 0, SMILES C[C@@H](O)CC(=O)N[C@H]1CCOC1=O
- S-adenosyl-L-methionine (MNXM1363767; chebi:59789), C15H23N6O5S, charge 1, SMILES C[S+](CC[C@H]([NH3+])C(=O)[O-])C[C@H]1O[C@@H](N2C=NC3=C2N=CN=C3N)[C@H](O)[C@@H]1O
- O-(S-3R-hydroxybutanoylpantetheine-4'-phosphoryl)-L-serine residue (MNXM728725; chebi:78451), C18H31N3O10PS*2, charge -1, SMILES [*]N[C@@H](COP(=O)([O-])OCC(C)(C)[C@@H](O)C(=O)NCCC(=O)NCCSC(=O)C[C@@H](C)O)C([*])=O
EC numbers: 2.3.1.184 (acyl-homoserine-lactone synthase)

The same reaction in each source database:
- ModelSEED rxn20814 (Acyl-homoserine-lactone synthase; RXN-10026.c): S-Adenosyl-L-methionine + Beta-3-hydroxybutyryl-ACPs = H+ + 5-Methylthioadenosine + ACP + AI-1 (Vibrio harveyi)
